Reaction: 100 1D-myo-inositol 1-phosphate + 100 N-(2-hydroxytetracosanoyl)-(4R)-hydroxysphinganine = Inositol phosphorylceramide, ceramide-3 (24C), yeast-specific + 100 H2O
Not balanced or not checked.
Compounds:
- 1D-myo-inositol 1-phosphate (MNXM1364687; chebi:58433), C6H11O9P, charge -2, SMILES O=P([O-])([O-])O[C@@H]1[C@H](O)[C@H](O)[C@@H](O)[C@H](O)[C@H]1O
- N-(2-hydroxytetracosanoyl)-(4R)-hydroxysphinganine (MNXM63174; chebi:52373), C42H85NO5, charge 0, SMILES CCCCCCCCCCCCCCCCCCCCCCC(O)C(=O)N[C@@H](CO)[C@H](O)[C@H](O)CCCCCCCCCCCCCC
- Inositol phosphorylceramide, ceramide-3 (24C), yeast-specific (MNXM8740; seedM:cpd15247)
- H2O (WATER; mnx:WATER), H2O, charge 0, SMILES [H]O[H]

The same reaction in each source database:
- ModelSEED: H2O + 0.01 Inositol phosphorylceramide, ceramide-3 (24C), yeast-specific = H+ + Inositol 1-phosphate + Ceramide-3 Phytosphingosine:n-C24:0OH)

Names: inositol phosphorylceramide, ceramide-3 (24C) phospholipase C; IPC324PLC_SC

Source identifiers: ModelSEED rxn13330
MetaNetX MNXR144842
